Reaction: Pyruvate + UTP <-> Phosphoenolpyruvate + UDP (SABIO-RK)

Brassica napus: pyruvate kinase (EC 2.7.1.40). Source: Purification and characterization of cytosolic pyruvate kinase from Brassica napus (rapeseed) suspension cell cultures: implications for the integration of glycolysis with nitrogen assimilation (PMID 10880971).
  - UDP + Phosphoenolpyruvate => Pyruvate + UTP; tissue cell suspension culture; cofactor Mg2+, K+; pH 6.8, 24 °C; Km(UDP) 0.00016 M, concentration(K+) 0.05 M, concentration(Phosphoenolpyruvate) 0.002 M, concentration(Mg2+) 0.01 M, Vmax 0.00082 mol s^-1 g^-1, Vmax/Km(UDP) 5.117 l g^-1 s^-1
Chlamydia trachomatis: pyruvate kinase (EC 2.7.1.40), pyk (B0B7Q0). Source: Pyruvate kinase from Chlamydia trachomatis is activated by fructose-2,6-bisphosphate (PMID 11994161).
  - Phosphoenolpyruvate + UDP => UTP + Pyruvate; rate law Michaelis-Menten; recombinant; pH 7.3, 25 °C; Km(UDP) 0.0049 ± 0.0002 M, concentration(Phosphoenolpyruvate) 0.01 M, Vmax 0.0002633 ± 3.333e-06 mol s^-1 g^-1
Escherichia coli: pyruvate kinase (EC 2.7.1.40), pykF (P0AD61). Source: The control of pyruvate kinases of Escherichia coli. I. Physicochemical and regulatory properties of the enzyme activated by fructose 1,6-diphosphate (PMID 4588693).
  - Phosphoenolpyruvate + UDP => Pyruvate + UTP; activated by Fructose 1,6-bisphosphate; cofactor Mg2+; rate law Michaelis-Menten; pH 7; concentration(Phosphoenolpyruvate) 0.001 M, concentration(Mg2+) 0.01 M, concentration(Fructose 1,6-bisphosphate) 0.001 M, Km(UDP) 0.00042 M, Vmax 0.001467 mol s^-1 g^-1
Spinacia oleracea: pyruvate kinase (EC 2.7.1.40).
  - UDP + Phosphoenolpyruvate => UTP + Pyruvate; pH 7.1, 25 °C; Km(UDP) 0.00072 ± 4e-05 M, concentration(Mg2+) 0.015 M, concentration(K+) 0.05 M
  - Phosphoenolpyruvate + UDP => UTP + Pyruvate; pH 7.1, 25 °C; Km(UDP) 0.00073 ± 0.00011 M, concentration(K+) 0.05 M, concentration(Mg2+) 0.015 M
Streptococcus mutans: pyruvate kinase (EC 2.7.1.40). Source: Purification and properties of pyruvate kinase from Streptococcus mutans (PMID 7054143).
  - UDP + Phosphoenolpyruvate => Pyruvate + UTP; activated by Glucose 6-phosphate; rate law Hill Cooperativity; pH 7.5; S_half(UDP) 0.00026 M, concentration(UDP) 0.0015 M, concentration(unknown compound) 0.00012 mg/ml, concentration(Glucose 6-phosphate) 0.0005 M, concentration(Phosphoenolpyruvate) 0.001 M, Hill coefficient(UDP) 1, Vmax 0.002083 katal g^-1
Streptococcus sanguis: pyruvate kinase (EC 2.7.1.40).
  - Phosphoenolpyruvate + UDP => UTP + Pyruvate; rate law Hill Cooperativity; recombinant; pH 7.1; Hill coefficient(UDP) 1, concentration(Phosphoenolpyruvate) 0.002 M, concentration(unknown compound) 0.00013 mg/ml, S_half(UDP) 0.00029 M, Vmax 0.002783 mol s^-1 g^-1, concentration(Fructose 1,6-bisphosphate) 0.0005 M
Streptococcus sanguis: pyruvate kinase (EC 2.7.1.40). Source: Purification and properties of pyruvate kinase from Streptococcus sanguis and activator specificity of pyruvate kinase from oral streptococci (PMID 6840832).
  - UDP + Phosphoenolpyruvate => Pyruvate + UTP; rate law Hill Cooperativity; recombinant; pH 7.1; Hill coefficient(UDP) 2, concentration(unknown compound) 0.00013 mg/ml, concentration(Phosphoenolpyruvate) 0.002 M, S_half(UDP) 0.00084 M, Vmax 0.001833 mol s^-1 g^-1
Synechococcus elongatus: pyruvate kinase (EC 2.7.1.40). Source: Structural and regulatory properties of pyruvate kinase from the Cyanobacterium synechococcus PCC 6301 (PMID 11294847).
  - UDP + Phosphoenolpyruvate => UTP + Pyruvate; rate law Hill Cooperativity; pH 7, 24 °C; concentration(Phosphoenolpyruvate) 0.0025 M, Hill coefficient(UDP) 1, concentration(UDP) 0 to 0.001 M, Km(UDP) 0.00147 M, Vmax 0.00395 katal g^-1, Vmax/Km(UDP) 2.683 katal M^-1 g^-1